3-fluoro-4-hydroxybenzoate
Mus musculus, Comparative Toxicogenomics Database, MeSH C042888

Effects on cell and tissue processes:
- 3-fluoro-4-hydroxybenzoate analog results in decreased cell population proliferation, in 3T3 Cells (PMID 23516517)
